Regulated entity: MUSK
Type: protein
Organism: Homo sapiens
Identifier: O15146
Protein name: Muscle, skeletal receptor tyrosine-protein kinase

Curated causal relations that act on it:
DOK7 (Protein Dok-7) up-regulates MUSK by binding.
  Evidence (PMID 23467009; Homo sapiens): In addition, dok7, a cytoplasmic adaptor protein, is also required for musk activation in vivo. This review focuses on the physical interplay between these proteins and musk for activation and downstream signaling, which culminates in nmj formation.

LRP4 (Low-density lipoprotein receptor-related protein 4) up-regulates the activity of MUSK by binding.
  Evidence (PMID 23458718; Homo sapiens, muscle): AGRN is released by the nerve and binds to LRP4, which then binds to MuSK. This interaction leads to MuSK autophosphorylation and activation of its kinase function, leading to anterograde signalling by subsequent phosphorylation of DOK7 (not shown), which binds MuSK as a dimer.

WNT11 (Protein Wnt-11) up-regulates MUSK by binding.
  Evidence (PMID 22309736; Homo sapiens): We provide evidence that wnt9a and wnt11 bind directly to the extracellular domain of musk, to induce musk dimerization and subsequent tyrosine phosphorylation of the kinase
  Evidence (PMID 23151663; Homo sapiens): Musk has an extracellular region with homology to the frizzled crd,binding of which by wnt11 stimulates a pcp-like pathway during neuromuscolar development. Here, we show that in vivo, wnt11r and wnt4a initiate musk translocation from muscle membranes to recycling endosomes we provide evidence that wnt9a and wnt11 bind directly to the extracellular domain of musk, to induce musk dimerization and subsequent tyrosine phosphorylation of the kinase

WNT9A (Protein Wnt-9a) up-regulates MUSK by binding.
  Evidence (PMID 22309736; Homo sapiens, neuron, muscle): we provide evidence that wnt9a and wnt11 bind directly to the extracellular domain of musk, to induce musk dimerization and subsequent tyrosine phosphorylation of the kinase

MUSK (Muscle, skeletal receptor tyrosine-protein kinase) up-regulates the activity of MUSK by phosphorylation.
  Evidence (PMID 23458718; Homo sapiens, muscle): AGRN is released by the nerve and binds to LRP4, which then binds to MuSK. This interaction leads to MuSK autophosphorylation and activation of its kinase function, leading to anterograde signalling by subsequent phosphorylation of DOK7 (not shown), which binds MuSK as a dimer.

PDZRN3 (E3 ubiquitin-protein ligase PDZRN3) down-regulates the quantity of MUSK by ubiquitination.
  Evidence (PMID 17576800; Chlorocebus aethiops, COS-7 cell): We have identified a PDZ domain containing RING finger 3 (PDZRN3) as a synapse-associated E3 ubiquitin ligase and have demonstrated that it regulates the surface expression of muscle-specific receptor tyrosine kinase (MuSK), the key organizer of postsynaptic development at the mammalian neuromuscular junction. PDZRN3 binds to MuSK and promotes its ubiquitination. Together, these data demonstrate that PDZRN3 is a catalytically active RING-type E3 ubiquitin ligase